Compound: Estrone 3-sulfate
KEGG compound C02538

Properties
  Formula: C18H22O5S
  Exact mass: 350.1188
  Mol weight: 350.43

Reactions
  3'-Phosphoadenylyl sulfate + Estrone <=> Adenosine 3',5'-bisphosphate + Estrone 3-sulfate (R02350, EC 2.8.2.15, 2.8.2.4)
  Estrone 3-sulfate + H2O <=> Sulfate + Estrone (R03980, EC 3.1.6.1)

Pathways
  Steroid hormone biosynthesis (map00140)
  Metabolic pathways (map01100)
  Bile secretion (map04976)

Classification
  Compounds with biological roles > Hormones and transmitters > Steroid hormones > Estrogens
  Lipids > ST  Sterol lipids > ST02 Steroids > ST0201 C18 steroids (estrogens) and derivatives
  Lipids > ST  Sterol lipids > ST05 Steroid conjugates > ST0502 Sulfates

Cross-references
  CAS: 481-97-0
  PubChem: 5545
  ChEBI: 17474
  LIPIDMAPS: LMST02010043
  J-GLOBAL: J5.782G
